Pathway figure: Regulation of the mitochondrial large-conductance calcium-activated potassium channel (mitoBKCa) activity by CO
Paper: Gas Signaling Molecules and Mitochondrial Potassium Channels. Agnieszka Walewska, et al. Int J Mol Sci. 2018 Oct;19(10):3227. PMC6214077, Figure 1
Possible Homo sapiens genes, matched automatically to the figure's text: HMOX2, HMOX1, SGCB

Caption: Regulation of the mitochondrial large-conductance calcium-activated potassium channel (mitoBKCa) activity by CO. The activity of the channel is inhibited (−) by heme alone but could be stimulated (+) in the presence of heme (HEME, Fe-protoporphyrin IX) and CO (gasotransmitter shown in the dotted box) (a product of the activity of HOs). Independently, CO stimulates sGC/cGMP/PKG pathway leading to channel phosphorylation and activation. Abbreviations: CO, carbon monoxide; HO, heme oxygenase; PKG, cGMP-dependent protein kinase; sGC, soluble guanylate cyclase.
